Template4MB8 Predicted Metabolism Pathway (PW176452)

Organism: Homo sapiens
Category: Metabolic

Description:
Metabolites of Template4MB8 are predicted with biotransformer.

Proteins:
Cytochrome P450 1A2 (CYP1A2, P05177); Cytochrome P450 3A4 (CYP3A4, P08684)

Compounds and other labels in the diagram:
Liver; Midodrine; Pentazocine; Sildenafil

References:
PMID 35536252